Discovery of Dark pH-Dependent H+ Migration in a [NiFe]-Hydrogenase and Its Mechanistic Relevance: Mobilizing the Hydrido Ligand of the Ni-C Intermediate
PMC4500644
